A drug group

## Class
  Antibacterial
  DG01787  Sulfonamide antibacterial
  DG01786  Long-acting sulfonamide

The drug group described above: Sulfamethoxypyridazine
KEGG drug group DG00601

## Members
  D02439  Sulfamethoxypyridazine (INN)
  D08540  Sulfamethoxypyridazine sodium salt

## Comment
  ATC code: J01ED05
